Genome of a nonphotosynthetic diatom provides insights into the metabolic shift to heterotrophy and constraints on the loss of photosynthesis
The genome of a nonphotosynthetic diatom provides insights into the metabolic shift to heterotrophy and constraints on the loss of photosynthesis. Anastasiia Onyshchenko, et al. New Phytol. 2021 Nov;232(4):1750-1764. PMC9292941, F3

Genome‐based model of carbon metabolism in the mitochondria of Nitzschia Nitz4. Membrane proteins are shown in light yellow, chemical substrates and products are shown in blue, enzymes encoded by genes present in Nitzschia Nitz4 are shown in dark yellow, cofactors are shown in green, and protons in orange. Arrows show predicted reactions, pathways, or direction of transport of chemical substrates across membranes. The missing Entner–Doudoroff glycolytic pathway is shown in white.

Possible Homo sapiens genes, matched automatically to the figure's text: PEPC, CS, PC, EDA
